11-deoxoglycyrrhetinate (cpd32777) in ModelSEED biochemistry

formula C30H47O3, charge -1, mass 456.707; SMILES CC1(C)C2CC[C@]3(C)C(CC=C4[C@@H]5C[C@@](C)(C(=O)[O-])CC[C@]5(C)CC[C@]43C)[C@@]2(C)CC[C@@H]1O; InChIKey JZFSMVXQUWRSIW-YHSIJDKQSA-M

Synonyms: 11-deoxoglycyrrhetinic acid

MetaCyc CPD-14486

Formed in:
- O2 + Reduced flavin + 30-oxo-beta-amyrin <=> H2O + 2 H+ + Flavin + 11-deoxoglycyrrhetinate (rxn41000)
- 3 O2 + beta-Amyrin + 3 Reduced flavin <=> 4 H2O + 4 H+ + 3 Flavin + 11-deoxoglycyrrhetinate (rxn41090, EC 1.14.14.M32)
Consumed in:
- 11-deoxoglycyrrhetinate => 3-beta-hydroxyglycyrrhetinate (rxn41016)